Pathway figure: Suggested mechanism of action by WISP-2 in gastric cancer cells
Paper: WISP-2 in human gastric cancer and its potential metastatic suppressor role in gastric cancer cells mediated by JNK and PLC-γ pathways. Jiafu Ji, et al. Br J Cancer. 2015 Sep 15;113(6):921-933. PMC4578084, F5

Caption: Suggested mechanism of action by WISP-2 in gastric cancer cells. In cells in which WISP2 is well expressed (possibly induced by Wnt proteins), it acts as an inhibitory mechanism to the ERK/JNK pathway and the PLC-γ pathway, thus preventing, to some degree, the activation of transcription event for EMT regulating proteins and MMPs. However, in cells where WISP-2 is reduced/lost, the ERK/JNK pathway is activated, leading to the transcription activation of EMT transcription factors including Twist and Slug. This leads to the reduction of E-cadherin and molecules leading to EMT. Similarly, PLC-γ and JNK activations lead to the activation of MMP synthesis. These two pathways collectively contribute to the increase in cellular migration and tissue invasion. Dash lines indicate where gaps exist and require further work.
